T-box(Val) regulon
Streptococcus uberis 0140J, RegPrecise 3

Biological process: Amino acid metabolism
Effector: Val-tRNA
Regulator family: RF00230
Regulog: T-box(Val) - Streptococcaceae
Regulator type: RNA regulatory element
Size: 4 genes in 1 operons
Method: comparative genomics reconstruction; positions are relative to the first gene's start codon

Regulated operons:
- SUB1345-SUB1344-SUB1343-valS. Element: TTAGAATAACAGTAA... at -221 (score 43.8). Genes: SUB1345: acetyltransferase; SUB1344: hypothetical protein; SUB1343: hypothetical protein; valS (SUB1342): Valyl-tRNA synthetase (EC 6.1.1.9).
